Organism: Pseudarthrobacter chlorophenolicus (strain ATCC 700700 / DSM 12829 / CIP 107037 / JCM 12360 / KCTC 9906 / NCIMB 13794 / A6) (Arthrobacter chlorophenolicus)

Member: Pyridoxal 5'-phosphate synthase subunit PdxT, gene pdxT (Achl_2035), UniProt B8H9E0, EC 4.3.3.6, 3.5.1.2
  aldehydo-D-ribose 5-phosphate + D-glyceraldehyde 3-phosphate + L-glutamine = pyridoxal 5'-phosphate + L-glutamate + phosphate + 3 H2O + H(+) [RHEA:31507]
  L-glutamine + H2O = L-glutamate + NH4(+) [RHEA:15889]
  Evidence for the pathway: by sequence model

Pathway: pyridoxal 5'-phosphate biosynthesis (cofactor biosynthesis) in Pseudarthrobacter chlorophenolicus (strain ATCC 700700 / DSM 12829 / CIP 107037 / JCM 12360 / KCTC 9906 / NCIMB 13794 / A6) (Arthrobacter chlorophenolicus).
